Text mining of the figure suggests these Homo sapiens genes: GPR161, INA, NHERF1, CFTR, PCM1, NEK10, KCNQ1, PDE4C, AKAP5, AKAP9

Caption: Plasma membrane and primary cilium cAMP signalosomes. A selection of the signalosomes that localize at the plasma membrane and primary cilium are illustrated. PKA-dependent phosphorylation is indicated in yellow. The cellular function that each signalosome controls is indicated by the gray arrows. Ub indicates ubiquitination. The red gradient indicates cAMP. The white halo surrounding the phosphodiesterases indicates reduced local concentration of cAMP. For details of the different protein components, see the main text. ICa, calcium current; ICl, cloride current; INa, sodium current; Hh, hedgehog protein; NHERF1, Na+/H+ exchanger regulatory factor 1; P, phosphate group; PCM1, pericentriolar material 1; SAP-97, synapse-associated protein 97.
Paper: Subcellular Organization of the cAMP Signaling Pathway. Manuela Zaccolo, et al. Pharmacol Rev. 2021 Jan;73(1):278-309. PMC7770493, F1
Pathway figure: Plasma membrane and primary cilium cAMP signalosomes
